KEGG pathway: Pentose and glucuronate interconversions

102 reactions in ModelSEED biochemistry, ordered through shared intermediates.

1. rxn00211 | UDP-glucose:NAD+ 6-oxidoreductase | H2O + 2 NAD + UDP-glucose <=> 2 NADH + 3 H+ + UDPglucuronate | EC 1.1.1.22; dG'0 -2.5 +/- 0.7 kcal/mol (eQuilibrator)
2. rxn14014 | UDPglucuronate beta-D-glucuronosyltransferase (acceptor-unspecific) | UDPglucuronate + ROH <=> UDP + H+ + Glucuronide | EC 2.4.1.17
3. rxn06005 | beta-D-glucuronoside glucuronosohydrolase | H2O + Glucuronide <=> Alcohol + Glucuronate | EC 3.2.1.31
4. rxn01076 | ATP:D-glucuronate 1-phosphotransferase | ATP + Glucuronate <=> ADP + H+ + 1-Phospho-alpha-D-glucuronate | EC 2.7.1.43; dG'0 -2.4 +/- 1.5 kcal/mol (dGPredictor)
5. rxn01005 | UTP:1-phospho-alpha-D-glucuronate uridylyltransferase | UTP + H+ + 1-Phospho-alpha-D-glucuronate <=> PPi + UDPglucuronate | EC 2.7.7.44; dG'0 0.6 +/- 0.0 kcal/mol (openTECR)
6. rxn00213 | UTP:alpha-D-glucose-1-phosphate uridylyltransferase | UTP + H+ + Glucose-1-phosphate <=> PPi + UDP-glucose | EC 2.7.7.9; dG'0 0.7 +/- 0.4 kcal/mol (openTECR)
7. rxn01043 | xylitol:NADP+ oxidoreductase | NADP + Xylitol <=> NADPH + H+ + Xylose | EC 1.1.1.21, 1.1.1.307; dG'0 2.8 +/- 0.8 kcal/mol (openTECR)
8. rxn01041 | D-xylose:NAD+ 1-oxidoreductase | NAD + Xylose <=> NADH + H+ + D-Xylonolactone | EC 1.1.1.121, 1.1.1.175
9. rxn01751 | D-Xylonolactone lactonohydrolase | H2O + D-Xylonolactone => H+ + D-Xylonate | EC 3.1.1.68; dG'0 -4.5 +/- 0.6 kcal/mol (eQuilibrator)
10. rxn01753 | D-Xylonate hydro-lyase | D-Xylonate => H2O + 2-Dehydro-3-deoxy-D-pentonate | EC 4.2.1.82; dG'0 -9.7 +/- 0.7 kcal/mol (eQuilibrator)
11. rxn01306 | 2-dehydro-3-deoxy-D-pentonate glycolaldehyde-lyase (pyruvate-forming) | 2-Dehydro-3-deoxy-D-pentonate <=> Pyruvate + Glycolaldehyde | EC 4.1.2.28; dG'0 4.7 +/- 0.0 kcal/mol (openTECR)
12. rxn01308 | L-xylulose 1-phosphate glycolaldehyde-lyase (glycerone-phosphate-forming) | L-Xylulose 1-phosphate <=> Glycerone-phosphate + Glycolaldehyde | EC 4.1.2.19; dG'0 2.8 +/- 0.5 kcal/mol (eQuilibrator)
13. rxn01079 | L-Gulonate:NADP+ 6-oxidoreductase | NADP + Gulonate <=> NADPH + H+ + Glucuronate | EC 1.1.1.19; dG'0 5.0 +/- 0.5 kcal/mol (eQuilibrator)
14. rxn01080 | D-glucuronate aldose-ketose-isomerase | Glucuronate <=> D-Fructuronate | EC 5.3.1.12; dG'0 0.1 +/- 0.0 kcal/mol (openTECR)
15. rxn01775 | D-Mannonate:NAD+ 5-oxidoreductase | NAD + D-Mannonate <=> NADH + H+ + D-Fructuronate | EC 1.1.1.57; dG'0 5.1 +/- 0.5 kcal/mol (eQuilibrator)
16. rxn15213 | D-glucuronate aldose-ketose-isomerase | beta-D-Glucuronic acid <=> D-Fructuronate | EC 5.3.1.12; dG'0 0.1 +/- 0.5 kcal/mol (openTECR)
17. rxn01112 | D-Ribitol-5-phosphate:NAD+ 2-oxidoreductase | NAD + Ribitol 5-phosphate <=> NADH + H+ + D-Ribulose5-phosphate | EC 1.1.1.137; dG'0 6.9 +/- 0.5 kcal/mol (eQuilibrator)
18. rxn01116 | D-Ribulose-5-phosphate 3-epimerase | D-Ribulose5-phosphate <=> D-Xylulose5-phosphate | EC 5.1.3.1; dG'0 -0.2 +/- 0.3 kcal/mol (openTECR)
19. rxn01199 | ATP:D-xylulose 5-phosphotransferase | ATP + D-Lyxulose <=> ADP + H+ + D-Xylulose5-phosphate | EC 2.7.1.17; dG'0 -5.0 +/- 0.7 kcal/mol (eQuilibrator)
20. rxn04082 | L-ribulose-5-phosphate 4-epimerase | L-ribulose-5-phosphate <=> D-Xylulose5-phosphate | EC 5.1.3.4; dG'0 -0.1 +/- 0.1 kcal/mol (openTECR)
21. rxn01113 | D-Ribitol-5-phosphate:NADP+ 2-oxidoreductase | NADP + Ribitol 5-phosphate <=> NADPH + H+ + D-Ribulose5-phosphate | EC 1.1.1.137, 1.1.1.405; dG'0 6.9 +/- 0.5 kcal/mol (eQuilibrator)
22. rxn01114 | ATP:D-ribulose 5-phosphotransferase | ATP + D-Ribulose <=> ADP + H+ + D-Ribulose5-phosphate | EC 2.7.1.16, 2.7.1.47; dG'0 -5.2 +/- 0.5 kcal/mol (eQuilibrator)
23. rxn15219 | ATP:D-ribulose 5-phosphotransferase | ATP + alpha-D-Ribulose <=> ADP + H+ + D-Ribulose5-phosphate | EC 2.7.1.16; dG'0 -1.1 +/- 0.4 kcal/mol (eQuilibrator)
24. rxn01122 | D-altronate hydro-lyase (2-dehydro-3-deoxy-D-gluconate-forming) | D-Altronate => H2O + 2-keto-3-deoxygluconate | EC 4.2.1.7
25. rxn01124 | 2-Dehydro-3-deoxy-D-gluconate:NAD+ 5-oxidoreductase | NAD + 2-keto-3-deoxygluconate <=> NADH + H+ + 2,5-Diketo-3-deoxy-D-gluconate | EC 1.1.1.125, 1.1.1.127
26. rxn03043 | 5-Dehydro-4-deoxy-D-glucuronate ketol-isomerase | 2,5-Diketo-3-deoxy-D-gluconate => 5-Dehydro-4-deoxy-D-glucuronate | EC 5.3.1.17; dG'0 -7.4 +/- 0.7 kcal/mol (eQuilibrator)
27. rxn01290 | L-Arabitol:NAD+ 1-oxidoreductase | NAD + L-Lyxitol <=> NADH + H+ + L-Arabinose | EC 1.1.1.21; dG'0 4.6 +/- 0.4 kcal/mol (eQuilibrator)
28. rxn01292 | L-Arabinose aldose-ketose-isomerase | L-Arabinose <=> L-Ribulose | EC 5.3.1.4; dG'0 1.1 +/- 0.1 kcal/mol (openTECR)
29. rxn01763 | ATP:L-ribulose 5-phosphotransferase | ATP + L-Ribulose <=> ADP + H+ + L-ribulose-5-phosphate | EC 2.7.1.16; dG'0 -2.2 +/- 0.6 kcal/mol (eQuilibrator)
30. rxn02321 | L-ribulose-5-phosphate 3-epimerase | L-ribulose-5-phosphate <=> L-Xylulose 5-phosphate | EC 5.-.-.-, 5.1.3.1, 5.1.3.22; dG'0 0.2 +/- 0.2 kcal/mol (openTECR)
31. rxn01389 | ATP:L-xylulose 5-phosphotransferase | ATP + L-Lyxulose <=> ADP + H+ + L-Xylulose 5-phosphate | EC 2.7.1.53; dG'0 -4.6 +/- 0.8 kcal/mol (eQuilibrator)
32. rxn01291 | L-Arabitol:NADP+ 1-oxidoreductase | NADP + L-Lyxitol <=> NADPH + H+ + L-Arabinose | EC 1.1.1.21; dG'0 2.8 +/- 0.8 kcal/mol (openTECR)
33. rxn01382 | Ribitol:ferricytochrome-c 2-oxidoreductase | 2 Cytochrome c3+ + Ribitol <=> 2 Cytochrome c2+ + D-Ribulose | EC 1.1.2.2
34. rxn01383 | Ribitol:NAD+ 2-oxidoreductase | NAD + Ribitol <=> NADH + H+ + D-Ribulose | EC 1.1.1.56; dG'0 3.2 +/- 1.0 kcal/mol (openTECR)
35. rxn04932 | D-arabinitol:NAD+ 2-oxidoreductase (D-ribulose-forming) | NAD + D-Lyxitol <=> NADH + H+ + D-Ribulose | EC 1.1.1.250; dG'0 4.2 +/- 0.0 kcal/mol (openTECR)
36. rxn04942 | D-arabinitol:NADP+ oxidoreductase | NADP + D-Lyxitol <=> NADPH + H+ + D-Ribulose | EC 1.1.1.287; dG'0 3.4 +/- 0.8 kcal/mol (openTECR)
37. rxn01385 | Xylitol:NAD+ 2-oxidoreductase (D-xylulose-forming) | NAD + Xylitol <=> NADH + H+ + D-Lyxulose | EC 1.1.1.9; dG'0 4.0 +/- 1.2 kcal/mol (openTECR)
38. rxn01386 | D-Lyxose aldose-ketose-isomerase | D-Lyxulose <=> D-Lyxose | EC 5.3.1.15; dG'0 -0.7 +/- 0.2 kcal/mol (openTECR)
39. rxn01391 | L-arabinitol:NAD+ 4-oxidoreductase (L-xylulose-forming) | NAD + L-Lyxitol <=> NADH + H+ + L-Lyxulose | EC 1.1.1.12; dG'0 3.5 +/- 1.1 kcal/mol (openTECR)
40. rxn01390 | ATP:L-xylulose 1-phosphotransferase | ATP + L-Lyxulose <=> ADP + H+ + L-Xylulose 1-phosphate | EC 2.7.1.5; dG'0 -4.6 +/- 0.8 kcal/mol (eQuilibrator)
41. rxn01392 | Xylitol:NADP+ 4-oxidoreductase (L-xylulose-forming) | NADP + Xylitol <=> NADPH + H+ + L-Lyxulose | EC 1.1.1.10; dG'0 3.4 +/- 0.8 kcal/mol (openTECR)
42. rxn01394 | L-lyxose aldose-ketose-isomerase | L-Lyxulose <=> L-Lyxose | EC 5.3.1.-; dG'0 -1.0 +/- 0.3 kcal/mol (openTECR)
43. rxn01764 | L-Arabitol:NAD+ 2-oxidoreductase (L-ribulose-forming) | NAD + L-Lyxitol <=> NADH + H+ + L-Ribulose | EC 1.1.1.13; dG'0 3.5 +/- 1.1 kcal/mol (openTECR)
44. rxn15244 | L-Arabinose aldose-ketose-isomerase | beta-L-Arabinose <=> L-Ribulose | EC 5.3.1.4; dG'0 0.5 +/- 0.1 kcal/mol (openTECR)
45. rxn15245 | L-Arabinose aldose-ketose-isomerase | alpha-L-Arabinose <=> L-Ribulose | EC 5.3.1.4; dG'0 0.5 +/- 0.1 kcal/mol (openTECR)
46. rxn01857 | D-Altronate:NAD+ 3-oxidoreductase | NAD + D-Altronate <=> NADH + H+ + D-Tagaturonate | EC 1.1.1.58; dG'0 5.8 +/- 0.4 kcal/mol (eQuilibrator)
47. rxn01457 | D-Galacturonate aldose-ketose-isomerase | D-Galacturonate <=> D-Tagaturonate | EC 5.3.1.12; dG'0 0.3 +/- 0.5 kcal/mol (eQuilibrator)
48. rxn15293 | D-Galacturonate aldose-ketose-isomerase | galacturonate <=> D-Tagaturonate | EC 5.3.1.12; dG'0 0.9 +/- 0.3 kcal/mol (eQuilibrator)
49. rxn01913 | L-Gulonate:NAD+ 3-oxidoreductase | NAD + Gulonate <=> NADH + H+ + 3-Dehydro-L-gulonate | EC 1.1.1.45; dG'0 6.4 +/- 0.3 kcal/mol (eQuilibrator)
50. rxn01393 | 3-Dehydro-L-gulonate carboxy-lyase | H+ + 3-Dehydro-L-gulonate => CO2 + L-Lyxulose | EC 4.1.1.34
51. rxn04064 | xylitol:NAD oxidoreductase | NAD + Xylitol <=> NADH + H+ + L-Lyxulose | EC 1.1.1.15; dG'0 3.5 +/- 1.1 kcal/mol (openTECR)
52. rxn02089 | CTP:D-ribitol-5-phosphate cytidylyltransferase | CTP + H+ + Ribitol 5-phosphate <=> PPi + CDP-ribitol | EC 2.7.7.40; dG'0 -3.0 +/- 0.5 kcal/mol (eQuilibrator)
53. rxn03883 | D-arabinitol:NAD 4-oxidoreductase | NAD + D-Lyxitol <=> NADH + H+ + D-Lyxulose | EC 1.1.1.11; dG'0 3.5 +/- 1.1 kcal/mol (openTECR)
54. rxn15277 | D-Lyxose aldose-ketose-isomerase | D-Lyxulose <=> alpha-D-Lyxose | EC 5.3.1.15; dG'0 -1.0 +/- 0.3 kcal/mol (openTECR)
55. rxn03885 | D-mannonate hydro-lyase | D-Mannonate => H2O + 2-keto-3-deoxygluconate | EC 4.2.1.8
56. rxn04941 | D-arabinitol:NADP+ oxidoreductase | NADP + D-Lyxitol <=> NADPH + H+ + D-Lyxulose | EC 1.1.1.287; dG'0 3.4 +/- 0.8 kcal/mol (openTECR)
57. rxn01044 | D-xylose aldose-ketose-isomerase | Xylose <=> D-Lyxulose | EC 5.3.1.5; dG'0 0.9 +/- 0.2 kcal/mol (openTECR)
58. rxn15191 | D-xylose aldose-ketose-isomerase | alpha-D-Xylose <=> D-Lyxulose | EC 5.3.1.5; dG'0 1.0 +/- 0.3 kcal/mol (openTECR)
59. rxn15192 | D-xylose aldose-ketose-isomerase | beta-D-Xylose <=> D-Lyxulose | EC 5.3.1.5; dG'0 1.0 +/- 0.3 kcal/mol (openTECR)
60. rxn06064 | Poly(1,4-alpha-D-galacturonate) galacturonohydrolase | H2O => D-Galacturonate | EC 3.2.1.15, 3.2.1.67
61. rxn21751 | D-galacturonate reductase | NADH + H+ + D-Galacturonate <=> NAD + L-Galactonate | dG'0 -5.4 +/- 0.4 kcal/mol (eQuilibrator)
62. rxn07491 | R07676 | NADP + L-Galactonate <=> NADPH + H+ + D-Galacturonate | EC 1.1.1.-, 1.1.1.365; dG'0 5.4 +/- 0.4 kcal/mol (eQuilibrator)
63. rxn05122 | R07413 | H2O + Digalacturonate <=> 2 D-Galacturonate | EC 3.2.1.67; dG'0 -1.5 +/- 0.7 kcal/mol (eQuilibrator)
64. rxn06156 | Poly(1,4-alpha-D-galacturonate) glycanohydrolase | H2O => Digalacturonate | EC 3.2.1.15, 3.2.1.82
65. rxn15677 | R07413 | H2O + Digalacturonate <=> 2 galacturonate | EC 3.2.1.67; dG'0 -2.7 +/- 0.5 kcal/mol (eQuilibrator)
66. rxn15697 | R07676 | NADP + L-Galactonate <=> NADPH + H+ + galacturonate | EC 1.1.1.-; dG'0 4.8 +/- 0.4 kcal/mol (eQuilibrator)
67. rxn14062 | (1->4)-alpha-D-galacturonan reducing-end-disaccharide-lyase | (nothing) => 4-(4-Deoxy-alpha-D-gluc-4-enuronosyl)-D-galacturonate | EC 4.2.2.2, 4.2.2.9
68. rxn03042 | 4-(4-deoxy-alpha-D-galact-4-enuronosyl)-D-galacturonate lyase | 4-(4-Deoxy-alpha-D-gluc-4-enuronosyl)-D-galacturonate => 2 5-Dehydro-4-deoxy-D-glucuronate | EC 4.2.2.6; dG'0 -17.2 +/- 0.7 kcal/mol (eQuilibrator)
69. rxn15189 | xylitol:NADP+ oxidoreductase | NADP + Xylitol <=> NADPH + H+ + alpha-D-Xylose | EC 1.1.1.21, 1.1.1.307; dG'0 2.8 +/- 0.8 kcal/mol (openTECR)
70. rxn15185 | D-xylose:NAD+ 1-oxidoreductase | NAD + alpha-D-Xylose <=> NADH + H+ + D-Xylonolactone | EC 1.1.1.121, 1.1.1.175; dG'0 -2.2 +/- 0.5 kcal/mol (eQuilibrator)
71. rxn01042 | D-xylose:NADP+ 1-oxidoreductase | NADP + Xylose <=> NADPH + H+ + D-Xylonolactone | EC 1.1.1.179
72. rxn15186 | D-xylose:NAD+ 1-oxidoreductase | NAD + beta-D-Xylose <=> NADH + H+ + D-Xylonolactone | EC 1.1.1.121; dG'0 -2.2 +/- 0.5 kcal/mol (eQuilibrator)
73. rxn15187 | D-xylose:NADP+ 1-oxidoreductase | NADP + alpha-D-Xylose <=> NADPH + H+ + D-Xylonolactone | EC 1.1.1.179; dG'0 -2.2 +/- 0.5 kcal/mol (eQuilibrator)
74. rxn15188 | D-xylose:NADP+ 1-oxidoreductase | NADP + beta-D-Xylose <=> NADPH + H+ + D-Xylonolactone | EC 1.1.1.179; dG'0 -2.2 +/- 0.5 kcal/mol (eQuilibrator)
75. rxn15190 | xylitol:NADP+ oxidoreductase | NADP + Xylitol <=> NADPH + H+ + beta-D-Xylose | EC 1.1.1.21, 1.1.1.307; dG'0 2.8 +/- 0.8 kcal/mol (openTECR)
76. rxn16321 | xylitol:NAD+ oxidoreductase | NAD + Xylitol <=> NADH + H+ + beta-D-Xylose | EC 1.1.1.307; dG'0 2.5 +/- 0.7 kcal/mol (eQuilibrator)
77. rxn15212 | L-Gulonate:NADP+ 6-oxidoreductase | NADP + Gulonate <=> NADPH + H+ + beta-D-Glucuronic acid | EC 1.1.1.19; dG'0 4.8 +/- 0.4 kcal/mol (eQuilibrator)
78. rxn15209 | ATP:D-glucuronate 1-phosphotransferase | ATP + beta-D-Glucuronic acid <=> ADP + H+ + 1-Phospho-alpha-D-glucuronate | EC 2.7.1.43; dG'0 -1.9 +/- 0.6 kcal/mol (eQuilibrator)
79. rxn15238 | L-Arabitol:NAD+ 1-oxidoreductase | NAD + L-Lyxitol <=> NADH + H+ + beta-L-Arabinose | EC 1.1.1.21; dG'0 6.5 +/- 0.4 kcal/mol (eQuilibrator)
80. rxn15240 | L-Arabitol:NADP+ 1-oxidoreductase | NADP + L-Lyxitol <=> NADPH + H+ + beta-L-Arabinose | EC 1.1.1.21; dG'0 6.5 +/- 0.4 kcal/mol (eQuilibrator)
81. rxn15239 | L-Arabitol:NAD+ 1-oxidoreductase | NAD + L-Lyxitol <=> NADH + H+ + alpha-L-Arabinose | EC 1.1.1.21; dG'0 6.5 +/- 0.4 kcal/mol (eQuilibrator)
82. rxn15241 | L-Arabitol:NADP+ 1-oxidoreductase | NADP + L-Lyxitol <=> NADPH + H+ + alpha-L-Arabinose | EC 1.1.1.21; dG'0 6.5 +/- 0.4 kcal/mol (eQuilibrator)
83. rxn15275 | Ribitol:ferricytochrome-c 2-oxidoreductase | 2 Cytochrome c3+ + Ribitol <=> 2 Cytochrome c2+ + alpha-D-Ribulose | EC 1.1.2.2
84. rxn15276 | Ribitol:NAD+ 2-oxidoreductase | NAD + Ribitol <=> NADH + H+ + alpha-D-Ribulose | EC 1.1.1.56; dG'0 3.5 +/- 1.1 kcal/mol (openTECR)
85. rxn15657 | D-arabinitol:NAD+ 2-oxidoreductase (D-ribulose-forming) | NAD + D-Lyxitol <=> NADH + H+ + alpha-D-Ribulose | EC 1.1.1.250; dG'0 3.5 +/- 1.1 kcal/mol (openTECR)
86. rxn15661 | D-arabinitol:NADP+ oxidoreductase | NADP + D-Lyxitol <=> NADPH + H+ + alpha-D-Ribulose | EC 1.1.1.287; dG'0 3.4 +/- 0.8 kcal/mol (openTECR)
87. rxn15292 | Poly(1,4-alpha-D-galacturonate) galacturonohydrolase | H2O => galacturonate | EC 3.2.1.15
88. rxn15321 | Pectin pectylhydrolase | H2O + Pectin <=> Methanol + Pectate | EC 3.1.1.11
89. rxn16319 | xylitol:NAD+ oxidoreductase | NAD + Xylitol <=> NADH + H+ + Xylose | EC 1.1.1.307; dG'0 2.8 +/- 1.6 kcal/mol (dGPredictor)
90. rxn16320 | xylitol:NAD+ oxidoreductase | NAD + Xylitol <=> NADH + H+ + alpha-D-Xylose | EC 1.1.1.307; dG'0 2.5 +/- 0.7 kcal/mol (eQuilibrator)
91. rxn00196 | 2,5-dioxopentanoate:NADP+ 5-oxidoreductase | H2O + NADP + 2,5-Dioxopentanoate => NADPH + 2-Oxoglutarate + 2 H+ | EC 1.2.1.26, 1.2.1.3; dG'0 -9.2 +/- 0.6 kcal/mol (eQuilibrator)
92. rxn01911 | 3-Dehydro-L-gulonate:NAD+ 2-oxidoreductase | NAD + 3-Dehydro-L-gulonate <=> NADH + H+ + 2,3-Dioxo-L-gulonate | EC 1.1.1.130; dG'0 6.4 +/- 0.3 kcal/mol (eQuilibrator)
93. rxn03111 | R04515 | H2O + 2,3-Dioxo-L-gulonate => CO2 + L-Xylonate | EC 4.1.1.-
94. rxn01912 | 3-Dehydro-L-gulonate:NADP+ 2-oxidoreductase | NADP + 3-Dehydro-L-gulonate <=> NADPH + H+ + 2,3-Dioxo-L-gulonate | EC 1.1.1.130; dG'0 6.4 +/- 0.3 kcal/mol (eQuilibrator)
95. rxn03274 | R04784 | H2O + 2,3-Dioxo-L-gulonate => CO2 + L-Lyxonate | EC 4.1.1.-
96. rxn04928 | 3-dehydro-L-gulonate-6-phosphate carboxy-lyase | H+ + 3-keto-L-gulonate-6-phosphate => CO2 + L-Xylulose 5-phosphate | EC 4.1.1.85
97. rxn04930 | ATP:3-dehydro-L-gulonate 6-phosphotransferase | ATP + 3-Dehydro-L-gulonate <=> ADP + H+ + 3-keto-L-gulonate-6-phosphate | EC 2.7.1.53; dG'0 -3.4 +/- 0.4 kcal/mol (eQuilibrator)
98. rxn09954 | L-glyceraldehyde reductase | NADPH + H+ + L-Glycerose <=> NADP + Glycerol | dG'0 -8.2 +/- 0.0 kcal/mol (openTECR)
99. rxn15210 | beta-D-glucuronoside glucuronosohydrolase | H2O + Glucuronide <=> Alcohol + beta-D-Glucuronic acid | EC 3.2.1.31
100. rxn16048 | R09186 | 2-Dehydro-3-deoxy-D-pentonate => H2O + 2,5-Dioxopentanoate | EC 4.2.1.141; dG'0 -6.9 +/- 0.7 kcal/mol (eQuilibrator)
101. rxn21749 | L-galactonate dehydratase | L-Galactonate => H2O + 2-keto-3-deoxy-L-galactonate | EC 4.2.1.146; dG'0 -8.6 +/- 0.3 kcal/mol (eQuilibrator)
102. rxn21750 | 2-keto-3-deoxy-L-galactonate aldolase | 2-keto-3-deoxy-L-galactonate <=> Pyruvate + L-Glycerose | EC 4.1.2.54; dG'0 4.4 +/- 0.0 kcal/mol (openTECR)